microRNA: mmu-miR-3086-3p
Species: Mus musculus
Database: miRTarBase
Content: experimentally tested microRNA to target interactions; genes are those of the organism named

Weak evidence from HITS-CLIP, PMID 21258322 (11):
- Maoa (monoamine oxidase A)
- Ccl9 (C-C motif chemokine ligand 9)
- Isg15 (ISG15 ubiquitin-like modifier)
- Nat8f3 (N-acetyltransferase 8 (GCN5-related) family member 3)
- Nkain3 (Na+/K+ transporting ATPase interacting 3)
- Glrx2 (glutaredoxin 2)
- Zfp65 (zinc finger protein 65)
- Drgx (dorsal root ganglia homeobox)
- Slc5a3 (solute carrier family 5 (inositol transporters), member 3)
- Cadm2 (cell adhesion molecule 2)
- Nat8f6 (N-acetyltransferase 8 (GCN5-related) family member 6)

Weak evidence from HITS-CLIP, PMID 23142080 (1):
Prkca

Weak evidence from HITS-CLIP, PMID 23597149 (1):
N4bp1

Weak evidence from HITS-CLIP, PMID 25083871 (7):
Ccdc82, Nol12, Nr2f2, Oxsm, Phf14, Plxnc1, Ybey
